Receptor: Adgrb2
Organism: Mus musculus
Protein name: Adhesion G protein-coupled receptor B2

Ligands in cell-cell communication lists:
1. Shank1 (SH3 and multiple ankyrin repeat domains protein 1): listed by Cain 2020, OmniPath ligrecextra; PMID 10964907
2. Tax1bp3 (Tax1-binding protein 3): listed by CellChatDB v2, OmniPath ligrecextra; ADGRB signalling; cell-cell contact; PMID 31462748, 21787750